RFPL4B
Type: protein
Organism: Homo sapiens
Identifier: Q6ZWI9
Protein name: Ret finger protein-like 4B

Curated causal relations that act on it:
- Ub:E2 (complex: E2 conjugating enzyme, Ubiquitin) up-regulates the activity of RFPL4B by ubiquitination.
  Evidence (PMID 34199813; Homo sapiens): The ubiquitination process is mediated sequentially by three classes of enzymes consisting of a Ub-activating enzyme E1, a Ub-conjugating enzyme E2, and a Ub ligase E3. Ub is first activated by E1 in an adenosine 5′-triphosphate (ATP)-dependent manner t